GLG1 (SGD:S000001766)
Organism: Saccharomyces cerevisiae S288C
Type: Gene Ontology causal activity model

Annotated activities:
- GLG1 has glycogenin glucosyltransferase activity [genetic interaction: PMID 8524228]
- GLG1 acts in glycogen biosynthetic process [genetic interaction: PMID 8524228]